Ligand: SLC17A6+GLS
Organism: Homo sapiens

Receptors in cell-cell communication lists:
GRIA1 (Glutamate receptor 1): listed by CellChatDB v2; Glutamate signalling; non-protein signaling; PMID 24155668, 14612154
GRIA2 (Glutamate receptor 2): listed by CellChatDB v2; Glutamate signalling; non-protein signaling; PMID 24155668, 14612154
GRIA3 (Glutamate receptor 3): listed by CellChatDB v2; Glutamate signalling; non-protein signaling; PMID 24155668, 14612154
GRIA4 (Glutamate receptor 4): listed by CellChatDB v2; Glutamate signalling; non-protein signaling; PMID 24155668, 14612154
GRIK1 (Glutamate receptor ionotropic, kainate 1): listed by CellChatDB v2; Glutamate signalling; non-protein signaling; PMID 24155668, 14612154
GRIK1+GRIK4: listed by CellChatDB v2; Glutamate signalling; non-protein signaling; PMID 24155668, 31776169, 32594024
GRIK1+GRIK5: listed by CellChatDB v2; Glutamate signalling; non-protein signaling; PMID 24155668, 31776169, 32594024
GRIK2 (Glutamate receptor ionotropic, kainate 2): listed by CellChatDB v2; Glutamate signalling; non-protein signaling; PMID 24155668, 14612154
GRIK2+GRIK4: listed by CellChatDB v2; Glutamate signalling; non-protein signaling; PMID 24155668, 31776169, 32594024
GRIK2+GRIK5: listed by CellChatDB v2; Glutamate signalling; non-protein signaling; PMID 24155668, 31776169, 32594024
GRIK3 (Glutamate receptor ionotropic, kainate 3): listed by CellChatDB v2; Glutamate signalling; non-protein signaling; PMID 24155668, 14612154
GRIK3+GRIK4: listed by CellChatDB v2; Glutamate signalling; non-protein signaling; PMID 24155668, 31776169, 32594024
GRIK3+GRIK5: listed by CellChatDB v2; Glutamate signalling; non-protein signaling; PMID 24155668, 31776169, 32594024
GRIN1+GRIN2A: listed by CellChatDB v2; Glutamate signalling; non-protein signaling; PMID 24155668, 31776169, 32594024
GRIN1+GRIN2B: listed by CellChatDB v2; Glutamate signalling; non-protein signaling; PMID 24155668, 31776169, 32594024
GRIN1+GRIN2C: listed by CellChatDB v2; Glutamate signalling; non-protein signaling; PMID 24155668, 31776169, 32594024
GRIN1+GRIN2D: listed by CellChatDB v2; Glutamate signalling; non-protein signaling; PMID 24155668, 31776169, 32594024
GRM1 (Metabotropic glutamate receptor 1): listed by CellChatDB v2; Glutamate signalling; non-protein signaling; PMID 24155668, 14612154
GRM2 (Metabotropic glutamate receptor 2): listed by CellChatDB v2; Glutamate signalling; non-protein signaling; PMID 24155668, 14612154
GRM3 (Metabotropic glutamate receptor 3): listed by CellChatDB v2; Glutamate signalling; non-protein signaling; PMID 24155668, 14612154
GRM4 (Metabotropic glutamate receptor 4): listed by CellChatDB v2; Glutamate signalling; non-protein signaling; PMID 24155668, 14612154
GRM5 (Metabotropic glutamate receptor 5): listed by CellChatDB v2; Glutamate signalling; non-protein signaling; PMID 24155668, 14612154
GRM6 (Metabotropic glutamate receptor 6): listed by CellChatDB v2; Glutamate signalling; non-protein signaling; PMID 24155668, 14612154
GRM7 (Metabotropic glutamate receptor 7): listed by CellChatDB v2; Glutamate signalling; non-protein signaling; PMID 24155668, 14612154
GRM8 (Metabotropic glutamate receptor 8): listed by CellChatDB v2; Glutamate signalling; non-protein signaling; PMID 24155668, 14612154